Pathway figure: Identification of Key Processes Underlying Cancer Phenotypes Using Biologic Pathway Analysis
Paper: Identification of Key Processes Underlying Cancer Phenotypes Using Biologic Pathway Analysis. Sol Efroni, et al. PLoS One. 2007;2(5):e425. PMC1855990, F2
Automatic matches of the figure's words to Homo sapiens gene names (unchecked): AN, CREBBP, KIT

Caption: See for details.
